Cops5: innate immunity interactions
Curated in InnateDB. Organism: Mus musculus.

CUL1 interacts with Cops5 (physical association). affinity chromatography technology, fibroblast, embryonic fibroblast cell line, PMID 11337588